Pathway: protoporphyrin-IX biosynthesis
Organism: Vibrio cholerae serotype O1 (strain M66-2)

Class: Porphyrin-containing compound metabolism

Sub-pathway: 5-aminolevulinate from L-glutamyl-tRNA(Glu)
Step 1 of 2: Glutamyl-tRNA reductase, gene hemA (VCM66_2103), UniProt C3LPI5, EC 1.2.1.70
  (S)-4-amino-5-oxopentanoate + tRNA(Glu) + NADP(+) = L-glutamyl-tRNA(Glu) + NADPH + H(+) [RHEA:12344]
  Evidence for the pathway: by sequence model
Step 2 of 2: Glutamate-1-semialdehyde 2,1-aminomutase, gene hemL (VCM66_0584), UniProt C3LSN1, EC 5.4.3.8
  (S)-4-amino-5-oxopentanoate = 5-aminolevulinate [RHEA:14265]
  Cofactors: pyridoxal 5'-phosphate
  Location: Cytoplasm
  Evidence for the pathway: by sequence model

Sub-pathway: protoporphyrinogen-IX from coproporphyrinogen-III (O2 route)
Step 1 of 1: Oxygen-dependent coproporphyrinogen-III oxidase, gene hemF (VCM66_0055), UniProt C3LPC8, EC 1.3.3.3
  coproporphyrinogen III + O2 + 2 H(+) = protoporphyrinogen IX + 2 CO2 + 2 H2O [RHEA:18257]
  Cofactors: a divalent metal cation
  Location: Cytoplasm
  Evidence for the pathway: by sequence model
